Alkaline ceramidase 3 (ACER3, UniProt Q9NUN7)

Organism: Homo sapiens
Cofactors: Zinc, Calcium
EC: 3.5.1.-

Reactions catalysed:
Dihydroceramide => Sphinganine

Function:
Hydrolyzes only phytoceramide into phytosphingosine and free fatty acid. Does not have reverse activity.